Organism: Homo sapiens
Source: DisGeNet, disease

Members (5):
1. AANAT, BHLHE40, CRY1, NFIL3, RORC

Category: Shift-Work Sleep Disorder